Type: protein
Organism: Homo sapiens

Targets:
[this protein] up-regulates KCNH2 by binding. PMID 9230439
[this protein] up-regulates the activity of NLRP3 by phosphorylation. PMID 34480147
[this protein] up-regulates the activity of PRICKLE1 by phosphorylation at Thr370. PMID 22037766
[this protein] down-regulates the activity of SMAD1 by phosphorylation at Thr322. PMID 21690388

Regulator: MINK1
Identifier: Q8N4C8
Protein name: Misshapen-like kinase 1